O-Palmitoylglycoprotein (cpd02165) in ModelSEED biochemistry

formula C19H36NO3R2, charge 1, mass 979.0; SMILES *[NH2+][C@@H](COC(=O)CCCCCCCCCCCCCCC)C(*)=O

Synonyms: CPD-8583; a [protein]-O-palmitoyl-L-serine

KEGG C03422; MetaCyc CPD-8583

Formed in:
- Palmitoyl-CoA + Mucus glycoprotein <=> CoA + O-Palmitoylglycoprotein (rxn02824, EC 2.3.1.142)
- Palmitoyl-CoA + Myosin light chain <=> CoA + O-Palmitoylglycoprotein (rxn42036, EC 2.3.1.142)